Ortholog: 2,4-dinitroanisole O-demethylase
KEGG ortholog K20837
Symbol: dnhA_B
EC: 3.3.2.14

[Functional classification]
KEGG Orthology (KO) > Not Included in Pathway or Brite > Unclassified: metabolism > Enzymes with EC numbers
Enzymes > 3. Hydrolases > 3.3  Acting on ether bonds > 3.3.2  Ether hydrolases > 3.3.2.14  2,4-dinitroanisole O-demethylase

[Cross-references]
COG: COG2015

[References]
Fida TT et al. Aerobic biodegradation of 2,4-Dinitroanisole by Nocardioides sp. strain JS1661. Appl Environ Microbiol 80:7725-31 (2014) doi:10.1128/AEM.02752-14
